Reaction: NAD+ + L-Lactate <-> Pyruvate + NADH + H+ (SABIO-RK) (part 5 of 5)

Plasmodium ovale: L-lactate dehydrogenase (EC 1.1.1.27).
  Pyruvate + H+ + NADH => L-Lactate + NAD+; recombinant; pH 7.5, 25 °C; kcat 266.7 ± 5 s^-1, concentration(NADH) 0.0001 M, kcat/Km(Pyruvate) 3.833e+06 M^-1 s^-1, Km(Pyruvate) 7.1e-05 ± 4e-06 M, concentration(Pyruvate) 0.01 M, Ki(Gossylic lactone) 5e-07 M, Ki(Gossylic nitrile 1,1'-diacetate) 7e-07 M, Ki(Gossypol) 1.9e-06 M
  NAD+ + L-Lactate => NADH + H+ + Pyruvate; recombinant; pH 9.2, 25 °C; concentration(L-Lactate) 0.1 M, kcat/Km(L-Lactate) 266.7 M^-1 s^-1, Km(L-Lactate) 0.093 ± 0.0009 M, kcat 25 ± 1.333 s^-1, concentration(NAD+) 0.001 M
Plasmodium ovale: L-lactate dehydrogenase (EC 1.1.1.27), Q6JH32. Source: Comparative structural analysis and kinetic properties of lactate dehydrogenases from the four species of human malarial parasites (PMID 15147206).
  H+ + NADH + Pyruvate => NAD+ + L-Lactate; recombinant; pH 7.5, 25 °C; concentration(NADH) 0.0001 M, Km(NADH) 1.4e-05 ± 9e-07 M, kcat 266.7 ± 5 s^-1, kcat/Km(NADH) 3.833e+07 M^-1 s^-1, concentration(Pyruvate) 0.01 M
  NAD+ + L-Lactate => NADH + Pyruvate + H+; recombinant; pH 9.2, 25 °C; kcat 25 ± 5 s^-1, kcat/Km(NAD+) 8e+04 M^-1 s^-1, concentration(L-Lactate) 0.1 M, Km(NAD+) 0.000311 ± 1.7e-05 M, concentration(NAD+) 0.001 M
Plasmodium vivax: L-lactate dehydrogenase (EC 1.1.1.27).
  NADH + Pyruvate + H+ => NAD+ + L-Lactate; recombinant; pH 7.5, 25 °C; concentration(Pyruvate) 0.01 M, kcat 126.7 ± 3.333 s^-1, Km(NADH) 7e-06 ± 1.1e-06 M, concentration(NADH) 0.0001 M, kcat/Km(NADH) 7.333e+05 M^-1 s^-1
  NAD+ + L-Lactate => Pyruvate + NADH + H+; recombinant; pH 9.2, 25 °C; kcat 23.33 ± 3.333 s^-1, concentration(NAD+) 0.001 M, kcat/Km(NAD+) 1.5e+05 M^-1 s^-1, concentration(L-Lactate) 0.1 M, Km(NAD+) 0.000155 ± 8e-06 M
Plasmodium vivax: L-lactate dehydrogenase (EC 1.1.1.27), Q6JH30, LDH (Q4PRK9). Source: Comparative structural analysis and kinetic properties of lactate dehydrogenases from the four species of human malarial parasites (PMID 15147206).
  Pyruvate + NADH + H+ => NAD+ + L-Lactate; inhibited by Gossylic nitrile 1,1'-diacetate, Gossypol, Gossylic lactone; recombinant; pH 7.5, 25 °C; Ki(Gossylic lactone) 7e-08 M, concentration(NADH) 0.0001 M, concentration(Pyruvate) 0.01 M, Km(Pyruvate) 1.7e-05 ± 1e-06 M, Ki(Gossylic nitrile 1,1'-diacetate) 2.4e-07 M, Ki(Gossypol) 1.4e-06 M, kcat/Km(Pyruvate) 7.333e+06 M^-1 s^-1, kcat 126.7 ± 3.333 s^-1
  L-Lactate + NAD+ => Pyruvate + NADH + H+; recombinant; pH 9.2, 25 °C; kcat 23.33 ± 0.5 s^-1, concentration(NAD+) 0.001 M, Km(L-Lactate) 0.0102 ± 0.0007 M, concentration(L-Lactate) 0.1 M, kcat/Km(L-Lactate) 2333 M^-1 s^-1
Pterocnemia pennata: L-lactate dehydrogenase (EC 1.1.1.27). Source: The comparative enzymology of lactic dehydrogenases. 3. Properties of the H4 and M4 enzymes from a number of vertebrates (PMID 6022861).
  Pyruvate + H+ + NADH => L-Lactate + NAD+; tissue breast muscle; pH 7.5, 25 °C; kcat 2033 s^-1, concentration(Pyruvate) 0.002 to 0.003 M, concentration(NADH) 0.0001 M, Km(Pyruvate) 0.0002 M
  L-Lactate + NAD+ => Pyruvate + H+ + NADH; tissue breast muscle; pH 8.9, 25 °C; concentration(NAD+) 0.0001 to 0.00024 M, Km(L-Lactate) 0.018 M
Rana catesbeiana: L-lactate dehydrogenase (EC 1.1.1.27). Source: The comparative enzymology of lactic dehydrogenases. 3. Properties of the H4 and M4 enzymes from a number of vertebrates (PMID 6022861).
  H+ + Pyruvate + NADH => NAD+ + L-Lactate; tissue leg muscle; pH 7.5, 25 °C; kcat 1433 s^-1, Km(Pyruvate) 0.00014 M, concentration(NADH) 0.0001 M, concentration(Pyruvate) 0.002 to 0.003 M
  NAD+ + L-Lactate => Pyruvate + NADH + H+; tissue leg muscle; pH 8.9, 25 °C; concentration(NAD+) 0.0001 to 0.00024 M, Km(L-Lactate) 0.042 M
Rana perezi: L-lactate dehydrogenase (EC 1.1.1.27). Source: The effects of temperature and pH on the kinetic properties of heart muscle lactate dehydrogenase from anuran amphibians (PMID 1714364).
  Pyruvate + NADH + H+ => NAD+ + L-Lactate; tissue heart; pH 7, 15 °C; Km(Pyruvate) 2.7e-05 ± 2e-06 M, Vmax 6.3e-05 ± 6.5e-06 mol s^-1 g^-1, concentration(NADH) 0.00015 M, concentration(Pyruvate) 2e-05 to 0.00638 M
  Pyruvate + NADH + H+ => L-Lactate + NAD+; tissue heart; pH 7.4, 15 °C; concentration(NADH) 0.00015 M, Vmax 5.783e-05 ± 4e-06 mol s^-1 g^-1, concentration(Pyruvate) 2e-05 to 0.00638 M, Km(Pyruvate) 4.4e-05 ± 6e-06 M
  NADH + Pyruvate + H+ => L-Lactate + NAD+; tissue heart; pH 8, 15 °C; Km(Pyruvate) 0.00011 ± 8e-06 M, concentration(Pyruvate) 2e-05 to 0.00638 M, Vmax 5.45e-05 ± 7.667e-06 mol s^-1 g^-1, concentration(NADH) 0.00015 M
  Pyruvate + NADH + H+ => L-Lactate + NAD+; tissue heart; pH 7, 20 °C; Vmax 8.1e-05 ± 6.167e-06 mol s^-1 g^-1, Km(Pyruvate) 3.3e-05 ± 2e-06 M, concentration(Pyruvate) 2e-05 to 0.00638 M, concentration(NADH) 0.00015 M
  Pyruvate + NADH + H+ => L-Lactate + NAD+; tissue heart; pH 7.4, 20 °C; Km(Pyruvate) 5.4e-05 ± 3e-06 M, concentration(NADH) 0.00015 M, concentration(Pyruvate) 2e-05 to 0.00638 M, Vmax 7.717e-05 ± 6.833e-06 mol s^-1 g^-1
  Pyruvate + NADH + H+ => L-Lactate + NAD+; tissue heart; pH 8, 20 °C; concentration(Pyruvate) 2e-05 to 0.00638 M, Vmax 6.383e-05 ± 7.167e-06 mol s^-1 g^-1, Km(Pyruvate) 0.000171 ± 4e-06 M, concentration(NADH) 0.00015 M
  H+ + Pyruvate + NADH => NAD+ + L-Lactate; tissue heart; pH 7, 30 °C; Km(Pyruvate) 6.1e-05 ± 4e-06 M, concentration(NADH) 0.00015 M, concentration(Pyruvate) 2e-05 to 0.00638 M, Vmax 0.0001428 ± 1.633e-05 mol s^-1 g^-1
  H+ + Pyruvate + NADH => L-Lactate + NAD+; tissue heart; pH 7.4, 30 °C; concentration(NADH) 0.00015 M, concentration(Pyruvate) 2e-05 to 0.00638 M, Km(Pyruvate) 0.000117 ± 3e-06 M, Vmax 0.0001372 ± 1.283e-05 mol s^-1 g^-1
  Pyruvate + H+ + NADH => NAD+ + L-Lactate; tissue heart; pH 8, 30 °C; Km(Pyruvate) 0.000312 ± 1.9e-05 M, Vmax 0.0001335 ± 1.333e-05 mol s^-1 g^-1, concentration(Pyruvate) 2e-05 to 0.00638 M, concentration(NADH) 0.00015 M
  L-Lactate + NAD+ => Pyruvate + H+ + NADH; tissue heart; pH 7, 15 °C; concentration(L-Lactate) 0.00048 to 0.05 M, Km(L-Lactate) 0.000735 ± 0.000242 M, Vmax 9.667e-06 ± 1e-06 mol s^-1 g^-1, concentration(NAD+) 0.0012 M
  L-Lactate + NAD+ => NADH + H+ + Pyruvate; tissue heart; pH 7.4, 15 °C; Vmax 9.333e-06 ± 8.333e-07 mol s^-1 g^-1, Km(L-Lactate) 0.00062 ± 0.000293 M, concentration(L-Lactate) 0.00048 to 0.05 M, concentration(NAD+) 0.0012 M
  L-Lactate + NAD+ => Pyruvate + NADH + H+; tissue heart; pH 8, 15 °C; concentration(L-Lactate) 0.00048 to 0.05 M, Vmax 1.167e-05 ± 1.167e-06 mol s^-1 g^-1, Km(L-Lactate) 0.000541 ± 7.9e-05 M, concentration(NAD+) 0.0012 M
  L-Lactate + NAD+ => Pyruvate + NADH + H+; tissue heart; pH 7, 20 °C; concentration(NAD+) 0.0012 M, concentration(L-Lactate) 0.00048 to 0.05 M, Km(L-Lactate) 0.000966 ± 0.000235 M, Vmax 1.3e-05 ± 1.333e-06 mol s^-1 g^-1
  L-Lactate + NAD+ => NADH + H+ + Pyruvate; tissue heart; pH 7.4, 20 °C; Vmax 1.4e-05 ± 1.167e-06 mol s^-1 g^-1, concentration(L-Lactate) 0.00048 to 0.05 M, Km(L-Lactate) 0.000537 ± 8.2e-05 M, concentration(NAD+) 0.0012 M
  L-Lactate + NAD+ => H+ + Pyruvate + NADH; tissue heart; pH 8, 20 °C; concentration(L-Lactate) 0.00048 to 0.05 M, Km(L-Lactate) 0.000517 ± 4.1e-05 M, concentration(NAD+) 0.0012 M, Vmax 1.483e-05 ± 1.333e-06 mol s^-1 g^-1
  NAD+ + L-Lactate => Pyruvate + H+ + NADH; tissue heart; pH 7, 30 °C; concentration(NAD+) 0.0012 M, concentration(L-Lactate) 0.00048 to 0.05 M, Km(L-Lactate) 0.001333 ± 0.000105 M, Vmax 2.567e-05 ± 2.333e-06 mol s^-1 g^-1
  L-Lactate + NAD+ => H+ + Pyruvate + NADH; tissue heart; pH 7.4, 30 °C; Km(L-Lactate) 0.001016 ± 0.000138 M, concentration(NAD+) 0.0012 M, concentration(L-Lactate) 0.00048 to 0.05 M, Vmax 2.667e-05 ± 3.5e-06 mol s^-1 g^-1
  L-Lactate + NAD+ => Pyruvate + NADH + H+; tissue heart; pH 8, 30 °C; concentration(L-Lactate) 0.00048 to 0.05 M, Vmax 2.9e-05 ± 3e-06 mol s^-1 g^-1, concentration(NAD+) 0.0012 M, Km(L-Lactate) 0.000822 ± 3.1e-05 M
Rattus norvegicus: L-lactate dehydrogenase (EC 1.1.1.27). Source: Permeabilization of animal cells for kinetic studies of intracellular enzymes: In situ behavior of the glycolytic enzymes of erythrocytes (PMID 6450416).
  H+ + Pyruvate + NADH => NAD+ + L-Lactate; tissue erythrocyte; pH 7.4, 37 °C; Km(NADH) 3e-05 M, Km(Pyruvate) 0.0002 M, Vmax 7.333e-07 katal g^-1, concentration(NADH) 0.0003 M, concentration(Pyruvate) 0.002 M
  NADH + Pyruvate + H+ => L-Lactate + NAD+; pH 7.4, 37 °C; Km(Pyruvate) 0.0002 M, concentration(Pyruvate) 0.002 M, concentration(NADH) 0.0003 M, Vmax 3.74e-07 katal g^-1, Km(NADH) 3e-05 M
Rattus norvegicus: D-lactate dehydrogenase (EC 1.1.1.28). Source: Control of glucose utilization in working perfused rat heart (PMID 7929251).
  Pyruvate + NADH + H+ => L-Lactate + NAD+; tissue heart; rate law Michaelis-Menten; pH 7.2, 38 °C; Vmax 0.02393 ± 0.00061 M s^-1, Km(Pyruvate) 0.000125 M
  Pyruvate + NADH + H+ => L-Lactate + NAD+; tissue heart; rate law Michaelis-Menten; pH 7.2, 38 °C; concentration(Pyruvate) 2.2e-05 M, Vmax 0.02393 ± 0.00061 M s^-1, Km(NADH) 1e-06 M
Schistosoma mansoni: L-lactate dehydrogenase (EC 1.1.1.27). Source: Enzymatic differences between hycanthone-resistant and sensitive strains of Schistosoma mansoni (PMID 2957147).
  Pyruvate + NADH + H+ => L-Lactate + NAD+; inhibited by Hycanthone; rate law Noncompetitive inhibition; concentration(Hycanthone) 0 to 0.0002 M, Km(Pyruvate) 0.00071 M
  H+ + NADH + Pyruvate => L-Lactate + NAD+; inhibited by Hycanthone; rate law Noncompetitive inhibition; concentration(Hycanthone) 0 to 0.0002 M, Km(Pyruvate) 0.00025 M, Ki(Hycanthone) 2.5e-05 M
  Pyruvate + H+ + NADH => L-Lactate + NAD+; inhibited by Hycanthone; rate law Noncompetitive inhibition; Km(NADH) 2.1e-06 M, concentration(Hycanthone) 0 to 0.0002 M
  H+ + Pyruvate + NADH => NAD+ + L-Lactate; inhibited by Hycanthone; rate law Noncompetitive inhibition; concentration(Hycanthone) 0 to 0.0002 M, Km(NADH) 8.3e-06 M
Sphyraena argentea: L-lactate dehydrogenase (EC 1.1.1.27), ldha (O13276). Source: Evolution of lactate dehydrogenase-A homologs of barracuda fishes (genus Sphyraena) from different thermal environments: differences in kinetic properties and thermal stability are due to amino acid substitutions outside the active site (PMID 9115998).
  NAD+ + L-Lactate => NADH + Pyruvate + H+; tissue white muscle; pH 6.98, 25 °C; concentration(NADH) 0.00015 M, concentration(Pyruvate) 1e-05 to 0.002 M, Km(Pyruvate) 0.000369 ± 2.2e-05 M
Sphyraena barracuda: L-lactate dehydrogenase (EC 1.1.1.27). Source: Evolution of lactate dehydrogenase-A homologs of barracuda fishes (genus Sphyraena) from different thermal environments: differences in kinetic properties and thermal stability are due to amino acid substitutions outside the active site (PMID 9115998).
  NAD+ + L-Lactate => Pyruvate + NADH + H+; tissue white muscle; pH 6.98, 25 °C; Km(Pyruvate) 0.00019 ± 1e-05 M, concentration(NADH) 0.00015 M, concentration(Pyruvate) 1e-05 to 0.002 M
  L-Lactate + NAD+ => NADH + H+ + Pyruvate; tissue white muscle; pH 6.98, 26 °C; concentration(NADH) 0.00015 M, concentration(Pyruvate) 1e-05 to 0.002 M, Km(Pyruvate) 0.0002 M
  NAD+ + L-Lactate => H+ + Pyruvate + NADH; tissue white muscle; pH 6.98, 25 °C; concentration(NADH) 7.5e-06 to 0.00015 M, concentration(Pyruvate) 0.002 M, Km(NADH) 1.43e-05 ± 7.5e-07 M
  NAD+ + L-Lactate => NADH + Pyruvate + H+; tissue white muscle; pH 6.98, 26 °C; concentration(NADH) 7.5e-06 to 0.00015 M, Km(NADH) 1.5e-05 M, concentration(Pyruvate) 0.002 M
Sphyraena idiastes: L-lactate dehydrogenase (EC 1.1.1.27), ldha (O13277). Source: Evolution of lactate dehydrogenase-A homologs of barracuda fishes (genus Sphyraena) from different thermal environments: differences in kinetic properties and thermal stability are due to amino acid substitutions outside the active site (PMID 9115998).
  NAD+ + L-Lactate => H+ + Pyruvate + NADH; tissue white muscle; pH 6.98, 25 °C; concentration(Pyruvate) 1e-05 to 0.002 M, concentration(NADH) 0.00015 M, Km(Pyruvate) 0.00033 ± 2e-05 M
  NAD+ + L-Lactate => H+ + NADH + Pyruvate; tissue white muscle; pH 6.98, 18 °C; concentration(NADH) 0.00015 M, Km(Pyruvate) 0.00023 M, concentration(Pyruvate) 1e-05 to 0.002 M
  L-Lactate + NAD+ => NADH + Pyruvate + H+; tissue white muscle; pH 6.98, 25 °C; concentration(NADH) 7.5e-06 to 0.00015 M, Km(NADH) 1.89e-05 ± 7.7e-07 M, concentration(Pyruvate) 0.002 M
  NAD+ + L-Lactate => Pyruvate + NADH + H+; tissue white muscle; pH 6.98, 18 °C; Km(NADH) 1.6e-05 M, concentration(Pyruvate) 0.002 M, concentration(NADH) 7.5e-06 to 0.00015 M
Sphyraena lucasana: L-lactate dehydrogenase (EC 1.1.1.27). Source: Evolution of lactate dehydrogenase-A homologs of barracuda fishes (genus Sphyraena) from different thermal environments: differences in kinetic properties and thermal stability are due to amino acid substitutions outside the active site (PMID 9115998).
  NAD+ + L-Lactate => H+ + NADH + Pyruvate; tissue white muscle; pH 6.98, 25 °C; Km(Pyruvate) 0.00024 ± 1e-05 M, concentration(NADH) 0.00015 M, concentration(Pyruvate) 1e-05 to 0.002 M
  NAD+ + L-Lactate => Pyruvate + H+ + NADH; tissue white muscle; pH 6.98, 26 °C; Km(Pyruvate) 0.00022 M, concentration(Pyruvate) 1e-05 to 0.002 M, concentration(NADH) 0.00015 M
  NAD+ + L-Lactate => H+ + Pyruvate + NADH; tissue white muscle; pH 6.98, 25 °C; concentration(Pyruvate) 0.002 M, concentration(NADH) 7.5e-06 to 0.00015 M, Km(NADH) 1.6e-05 ± 6e-07 M
  NAD+ + L-Lactate => NADH + Pyruvate + H+; tissue white muscle; pH 6.98, 26 °C; Km(NADH) 1.7e-05 M, concentration(Pyruvate) 0.002 M, concentration(NADH) 7.5e-06 to 0.00015 M
  L-Lactate + NAD+ => Pyruvate + NADH + H+; tissue white muscle; concentration(NADH) 0.00015 M, concentration(Pyruvate) 1e-05 to 0.002 M, Km(Pyruvate) 0.000283 ± 2.1e-05 M
  L-Lactate + NAD+ => NADH + H+ + Pyruvate; tissue white muscle; concentration(NADH) 0.00015 M, concentration(Pyruvate) 1e-05 to 0.002 M, Km(Pyruvate) 0.00037 ± 2e-05 M
Sphyraena lucasana: L-lactate dehydrogenase (EC 1.1.1.27), ldha (O13278). Source: Evolution of lactate dehydrogenase-A homologs of barracuda fishes (genus Sphyraena) from different thermal environments: differences in kinetic properties and thermal stability are due to amino acid substitutions outside the active site (PMID 9115998).
  NAD+ + L-Lactate => Pyruvate + NADH + H+; tissue white muscle; pH 6.98, 25 °C; concentration(Pyruvate) 1e-05 to 0.002 M, concentration(NADH) 0.00015 M, Km(Pyruvate) 0.000258 ± 2.1e-05 M
  NAD+ + L-Lactate => Pyruvate + NADH + H+; tissue white muscle; recombinant; pH 6.98, 25 °C; concentration(NADH) 0.00015 M, Km(Pyruvate) 0.00026 ± 8e-06 M, concentration(Pyruvate) 1e-05 to 0.002 M
Squalus acanthias: L-lactate dehydrogenase (EC 1.1.1.27), ldha (P00341). Source: The comparative enzymology of lactic dehydrogenases. 3. Properties of the H4 and M4 enzymes from a number of vertebrates (PMID 6022861).
  Pyruvate + H+ + NADH => NAD+ + L-Lactate; tissue muscle; pH 7.5, 25 °C; concentration(Pyruvate) 0.002 to 0.003 M, kcat 1817 s^-1, Km(Pyruvate) 0.00033 M, concentration(NADH) 0.0001 M
  NAD+ + L-Lactate => Pyruvate + H+ + NADH; tissue muscle; pH 8.9, 25 °C; Km(L-Lactate) 0.055 M, concentration(NAD+) 0.0001 to 0.00024 M
Streptococcus mutans: L-lactate dehydrogenase (EC 1.1.1.27), ldh (P26283). Source: Immunological study of lactate dehydrogenase from Streptococcus mutans and evidence of common antigenic domains with lactate dehydrogenases from lactic bacteria (PMID 2416689).
  H+ + NADH + Pyruvate => L-Lactate + NAD+; activated by Fructose 1,6-bisphosphate; rate law Hill Cooperativity; pH 6.2; concentration(NADH) 0.0005 M, concentration(Fructose 1,6-bisphosphate) 0.00165 M, concentration(Pyruvate) 0 to 0.05 M, Hill coefficient(Pyruvate) 1.1, S_half(Pyruvate) 0.0031 M
  Pyruvate + H+ + NADH => L-Lactate + NAD+; activated by Fructose 1,6-bisphosphate; rate law Hill Cooperativity; pH 6.2; Hill coefficient(Pyruvate) 1, concentration(NADH) 0.0005 M, S_half(Pyruvate) 0.002 M, concentration(Fructose 1,6-bisphosphate) 0.00165 M, concentration(Pyruvate) 0 to 0.05 M
  H+ + Pyruvate + NADH => L-Lactate + NAD+; activated by Fructose 1,6-bisphosphate; rate law Hill Cooperativity; pH 6.2; concentration(Pyruvate) 0 to 0.05 M, concentration(Fructose 1,6-bisphosphate) 0.00165 M, concentration(NADH) 0.0005 M, Hill coefficient(Pyruvate) 1, S_half(Pyruvate) 0.0036 M
  H+ + NADH + Pyruvate => NAD+ + L-Lactate; activated by Fructose 1,6-bisphosphate; rate law Hill Cooperativity; pH 6.2; concentration(Pyruvate) 0 to 0.05 M, concentration(Fructose 1,6-bisphosphate) 0.00165 M, concentration(NADH) 0.0005 M, Hill coefficient(Pyruvate) 0.8, S_half(Pyruvate) 0.012 M
  NADH + Pyruvate + H+ => NAD+ + L-Lactate; activated by Fructose 1,6-bisphosphate; rate law Hill Cooperativity; pH 6.2; Hill coefficient(NADH) 1.8, concentration(Pyruvate) 0.05 M, concentration(NADH) 0 to 0.0005 M, concentration(Fructose 1,6-bisphosphate) 0.00165 M, S_half(NADH) 0.00014 M
  Pyruvate + H+ + NADH => L-Lactate + NAD+; activated by Fructose 1,6-bisphosphate; rate law Hill Cooperativity; pH 6.2; concentration(Pyruvate) 0.05 M, Hill coefficient(NADH) 1.3, concentration(Fructose 1,6-bisphosphate) 0.00165 M, concentration(NADH) 0 to 0.0005 M, S_half(NADH) 0.00014 M
  Pyruvate + NADH + H+ => NAD+ + L-Lactate; activated by Fructose 1,6-bisphosphate; rate law Hill Cooperativity; pH 6.2; concentration(Fructose 1,6-bisphosphate) 0.00165 M, concentration(NADH) 0.05 M, S_half(NADH) 0.00016 M, concentration(NADH) 0 to 0.0005 M, Hill coefficient(NADH) 1.2
  Pyruvate + H+ + NADH => L-Lactate + NAD+; activated by Fructose 1,6-bisphosphate; rate law Hill Cooperativity; pH 6.2; S_half(NADH) 0.0003 M, concentration(Fructose 1,6-bisphosphate) 0.00165 M, concentration(Pyruvate) 0.05 M, concentration(NADH) 0 to 0.0005 M, Hill coefficient(NADH) 1.1
  H+ + Pyruvate + NADH => NAD+ + L-Lactate; activated by Fructose 1,6-bisphosphate; rate law Hill Cooperativity; pH 6.2; concentration(Pyruvate) 0.05 M, concentration(NADH) 0.0005 M, S_half(Fructose 1,6-bisphosphate) 2e-05 M, concentration(Fructose 1,6-bisphosphate) 0 to 0.00165 M, Hill coefficient(Fructose 1,6-bisphosphate) 1.2
  NADH + H+ + Pyruvate => NAD+ + L-Lactate; activated by Fructose 1,6-bisphosphate; rate law Hill Cooperativity; pH 6.2; concentration(Pyruvate) 0.05 M, concentration(NADH) 0.0005 M, S_half(Fructose 1,6-bisphosphate) 1.6e-05 M, concentration(Fructose 1,6-bisphosphate) 0 to 0.00165 M, Hill coefficient(Fructose 1,6-bisphosphate) 1.2
  Pyruvate + H+ + NADH => L-Lactate + NAD+; activated by Fructose 1,6-bisphosphate; rate law Hill Cooperativity; pH 6.2; Hill coefficient(Fructose 1,6-bisphosphate) 0.9, concentration(NADH) 0.0005 M, concentration(Pyruvate) 0.05 M, concentration(Fructose 1,6-bisphosphate) 0 to 0.00165 M, S_half(Fructose 1,6-bisphosphate) 1.2e-05 M
  NADH + H+ + Pyruvate => NAD+ + L-Lactate; activated by Fructose 1,6-bisphosphate; rate law Hill Cooperativity; pH 6.2; concentration(NADH) 0.0005 M, Hill coefficient(Fructose 1,6-bisphosphate) 0.6, S_half(Fructose 1,6-bisphosphate) 3.2e-05 M, concentration(Pyruvate) 0.05 M, concentration(Fructose 1,6-bisphosphate) 0 to 0.00165 M
Streptococcus mutans: L-lactate dehydrogenase (EC 1.1.1.27), ldh (P26283). Source: Fructose-1,6-diphosphate-dependent lactate dehydrogenase from a cariogenic streptococcus: purification and regulatory properties (PMID 4336691).
  H+ + Pyruvate + NADH => L-Lactate + NAD+; activated by Fructose 1,6-bisphosphate; rate law Michaelis-Menten; pH 6.2, 22 °C; concentration(unknown compound) 0.0005 mg/ml, concentration(Pyruvate) 0.01 M, concentration(NADH) 0 to 0.0002 M, Km(NADH) 3.2e-05 M, Vmax 0.00425 katal g^-1, concentration(Fructose 1,6-bisphosphate) 0.02 M
  NADH + Pyruvate + H+ => L-Lactate + NAD+; activated by Fructose 1,6-bisphosphate; rate law Hill Cooperativity; pH 6.2, 22 °C; concentration(Fructose 1,6-bisphosphate) 0.005 M, concentration(NADH) 0.0001 M, S_half(Pyruvate) 0.01 M, Hill coefficient(Pyruvate) 1.73, concentration(unknown compound) 0.0006 mg/ml, concentration(Pyruvate) 0 to 0.03 M
  NADH + Pyruvate + H+ => L-Lactate + NAD+; activated by Fructose 1,6-bisphosphate; rate law Hill Cooperativity; pH 6.2, 22 °C; concentration(Pyruvate) 0 to 0.03 M, concentration(unknown compound) 0.0006 mg/ml, S_half(Pyruvate) 0.0065 M, Hill coefficient(Pyruvate) 1.6, concentration(Fructose 1,6-bisphosphate) 0.01 M, concentration(NADH) 0.0001 M
  NADH + Pyruvate + H+ => L-Lactate + NAD+; activated by Fructose 1,6-bisphosphate; rate law Hill Cooperativity; pH 6.2, 22 °C; concentration(Pyruvate) 0 to 0.03 M, concentration(NADH) 0.0001 M, concentration(Fructose 1,6-bisphosphate) 0.02 M, concentration(unknown compound) 0.0006 mg/ml, Hill coefficient(Pyruvate) 1.65, S_half(Pyruvate) 0.0048 M
Streptococcus pyogenes: L-lactate dehydrogenase (EC 1.1.1.27).
  H+ + NADH + Pyruvate => L-Lactate + NAD+; activated by Fructose 1,6-bisphosphate; cofactor Mg2+
  Pyruvate + H+ + NADH => NAD+ + L-Lactate; activated by Fructose 1,6-bisphosphate; cofactor Mg2+
  H+ + Pyruvate + NADH => NAD+ + L-Lactate; activated by Fructose 1,6-bisphosphate; cofactor Mg2+
  L-Lactate + NAD+ => H+ + Pyruvate + NADH; activated by Fructose 1,6-bisphosphate; cofactor Mg2+
  NAD+ + L-Lactate => NADH + H+ + Pyruvate; activated by Fructose 1,6-bisphosphate; cofactor Mg2+
  NAD+ + L-Lactate => NADH + Pyruvate + H+; activated by Fructose 1,6-bisphosphate; cofactor Mg2+
  L-Lactate + NAD+ => NADH + H+ + Pyruvate; activated by Fructose 1,6-bisphosphate; cofactor Mg2+
Streptococcus pyogenes serotype M49: L-lactate dehydrogenase (EC 1.1.1.27), ldh (B5XLJ8).
  NADH + H+ + Pyruvate => NAD+ + L-Lactate; activated by Fructose 1,6-bisphosphate
  NADH + Pyruvate + H+ => L-Lactate + NAD+; activated by Fructose 1,6-bisphosphate
  L-Lactate + NAD+ => Pyruvate + H+ + NADH; activated by Fructose 1,6-bisphosphate
Struthio camelus: L-lactate dehydrogenase (EC 1.1.1.27). Source: The comparative enzymology of lactic dehydrogenases. 3. Properties of the H4 and M4 enzymes from a number of vertebrates (PMID 6022861).
  Pyruvate + H+ + NADH => L-Lactate + NAD+; tissue breast muscle; pH 7.5, 25 °C; concentration(NADH) 0.0001 M, kcat 1750 s^-1, Km(Pyruvate) 0.00033 M, concentration(Pyruvate) 0.002 to 0.003 M
  NAD+ + L-Lactate => NADH + Pyruvate + H+; tissue breast muscle; pH 8.9, 25 °C; Km(L-Lactate) 0.013 M, concentration(NAD+) 0.0001 to 0.00024 M
Sus scrofa: L-lactate dehydrogenase (EC 1.1.1.27), LDHB (P00336). Source: An alpha-proteobacterial type malate dehydrogenase may complement LDH function in Plasmodium falciparum. Cloning and biochemical characterization of the enzyme (PMID 15317584).
  Pyruvate + H+ + NADH => L-Lactate + NAD+; tissue heart; inhibited by Gossypol; IC50(Gossypol) 8.45e-05 ± 9.5e-06 M, concentration(Gossypol) 4.5e-07 to 0.00025 M
  NADH + H+ + Pyruvate => L-Lactate + NAD+; tissue heart; inhibited by Oxamate; IC50(Oxamate) 7.84e-05 ± 1.79e-05 M, concentration(Oxamate) 1e-05 to 0.002 M
Thunnus sp.: L-lactate dehydrogenase (EC 1.1.1.27). Source: The comparative enzymology of lactic dehydrogenases. 3. Properties of the H4 and M4 enzymes from a number of vertebrates (PMID 6022861).
  Pyruvate + NADH + H+ => NAD+ + L-Lactate; tissue muscle; pH 7.5, 25 °C; concentration(NADH) 0.0001 M, kcat 2667 s^-1, concentration(Pyruvate) 0.003 M, Km(Pyruvate) 0.00091 M
  L-Lactate + NAD+ => NADH + Pyruvate + H+; tissue muscle; pH 8.9, 25 °C; Km(L-Lactate) 0.05 M, concentration(NAD+) 0.0001 to 0.00024 M
Toxoplasma gondii: L-lactate dehydrogenase (EC 1.1.1.27).
  Pyruvate + NADH + H+ => L-Lactate + NAD+; rate law Substrate inhibition; recombinant; pH 7.5, 25 °C; Km(Pyruvate) 0.000359 ± 3.4e-05 M, Ki(Pyruvate) 0.031 ± 0.003 M, kcat 64 ± 2 s^-1, concentration(NADH) 0.00018 M, concentration(unknown compound) 7.2e-09 M, concentration(Pyruvate) 0 to 0.04 M
Toxoplasma gondii: L-lactate dehydrogenase (EC 1.1.1.27). Source: The kinetic properties and sensitivities to inhibitors of lactate dehydrogenases (LDH1 and LDH2) from Toxoplasma gondii: comparisons with pLDH from Plasmodium falciparum (PMID 11704270).
  H+ + NADH + Pyruvate => NAD+ + L-Lactate; tissue tachyzoite; recombinant; pH 7.5, 25 °C; kcat 583.3 s^-1, Km(Pyruvate) 0.00012 M, concentration(NADH) 0.001 M, kcat/Km(Pyruvate) 4.833e+06 M^-1 s^-1, concentration(Pyruvate) 0.01 M
  H+ + NADH + Pyruvate => NAD+ + L-Lactate; tissue bradyzoite; recombinant; pH 7.5, 25 °C; kcat/Km(Pyruvate) 9.667e+04 M^-1 s^-1, concentration(NADH) 0.001 M, Km(Pyruvate) 0.0008 M, concentration(Pyruvate) 0.01 M, kcat 76.67 s^-1
  NAD+ + L-Lactate => NADH + H+ + Pyruvate; tissue tachyzoite; recombinant; pH 9.2, 25 °C; Km(L-Lactate) 0.008 M, concentration(NAD+) 0.001 M, concentration(L-Lactate) 0.1 M, kcat 26.67 s^-1, kcat/Km(L-Lactate) 3333 M^-1 s^-1
  NAD+ + L-Lactate => Pyruvate + H+ + NADH; tissue bradyzoite; recombinant; pH 9.2, 25 °C; Km(L-Lactate) 0.054 M, concentration(L-Lactate) 0.1 M, kcat 96.67 s^-1, kcat/Km(L-Lactate) 1833 M^-1 s^-1, concentration(NAD+) 0.001 M
  L-Lactate + NAD+ => NADH + Pyruvate + H+; tissue tachyzoite; recombinant; pH 9.2, 25 °C; kcat/Km(NAD+) 6.167e+04 M^-1 s^-1, concentration(L-Lactate) 0.1 M, concentration(NAD+) 0.001 M, Km(NAD+) 0.000348 M, kcat 21.67 s^-1
  L-Lactate + NAD+ => H+ + Pyruvate + NADH; tissue bradyzoite; recombinant; pH 9.2, 25 °C; concentration(L-Lactate) 0.1 M, kcat/Km(NAD+) 1.167e+04 M^-1 s^-1, concentration(NAD+) 0.001 M, Km(NAD+) 0.00064 M, kcat 7.5 s^-1
  Pyruvate + NADH + H+ => L-Lactate + NAD+; tissue tachyzoite; recombinant; pH 7.5, 25 °C; kcat/Km(NADH) 1.467e+08 M^-1 s^-1, concentration(NADH) 0.001 M, kcat 616.7 s^-1, Km(NADH) 4.2e-06 M, concentration(Pyruvate) 0.01 M
  H+ + NADH + Pyruvate => NAD+ + L-Lactate; tissue bradyzoite; recombinant; pH 7.5, 25 °C; kcat/Km(NADH) 3.833e+07 M^-1 s^-1, Km(NADH) 1.9e-06 M, concentration(Pyruvate) 0.01 M, concentration(NADH) 0.001 M, kcat 71.67 s^-1
  Pyruvate + NADH + H+ => NAD+ + L-Lactate; tissue tachyzoite; inhibited by Gossylic lactone; rate law Competitive inhibition; recombinant; pH 7.5, 25 °C; Ki(Gossylic lactone) 8e-07 M, concentration(NADH) 2e-06 to 0.0001 M, concentration(Gossylic lactone) 4e-06 M, concentration(Pyruvate) 0.01 M
  NAD+ + L-Lactate => Pyruvate + H+ + NADH; tissue tachyzoite; inhibited by thio-NAD+; rate law Competitive inhibition; recombinant; pH 7.5, 25 °C; Ki(thio-NAD+) 1.8e-05 M
  NAD+ + L-Lactate => H+ + Pyruvate + NADH; tissue bradyzoite; inhibited by thio-NAD+; rate law Competitive inhibition; recombinant; pH 7.5, 25 °C; Ki(thio-NAD+) 0.00032 M
  Pyruvate + NADH + H+ => L-Lactate + NAD+; tissue bradyzoite; inhibited by N-4-Methylbenzyloxamic acid; rate law Competitive inhibition; recombinant; pH 7.5, 25 °C; concentration(N-4-Methylbenzyloxamic acid) 0.0003 M, concentration(NADH) 0.0001 M, Ki(N-4-Methylbenzyloxamic acid) 0.00022 M, concentration(Pyruvate) 0.0002 to 0.01 M
  NADH + Pyruvate + H+ => L-Lactate + NAD+; tissue bradyzoite; inhibited by Gossylic lactone; rate law Competitive inhibition; recombinant; pH 7.5, 25 °C; Ki(Gossylic lactone) 1e-07 M
  H+ + NADH + Pyruvate => L-Lactate + NAD+; tissue bradyzoite; inhibited by 7-Benzoyl-2,3-dihydroxy-6-methyl-4-n-propyl-1-naphthoic acid; rate law Competitive inhibition; recombinant; pH 7.5, 25 °C; Ki(7-Benzoyl-2,3-dihydroxy-6-methyl-4-n-propyl-1-naphthoic acid) 0.00022 M, concentration(NADH) 0.002 to 0.1 M, concentration(7-Benzoyl-2,3-dihydroxy-6-methyl-4-n-propyl-1-naphthoic acid) 6e-06 M, concentration(Pyruvate) 0.01 M
  NADH + Pyruvate + H+ => L-Lactate + NAD+; tissue tachyzoite; inhibited by Gossypol; rate law Inhibition; recombinant; pH 7.5, 25 °C; Ki(Gossypol) 6.1e-06 M
  Pyruvate + H+ + NADH => L-Lactate + NAD+; tissue bradyzoite; inhibited by Gossypol; rate law Inhibition; recombinant; pH 7.5, 25 °C; Ki(Gossypol) 1.1e-06 M
  H+ + NADH + Pyruvate => L-Lactate + NAD+; tissue tachyzoite; inhibited by Gossylic nitrile 1,1'-diacetate; rate law Inhibition; recombinant; pH 7.5, 25 °C; Ki(Gossylic nitrile 1,1'-diacetate) 2.6e-06 M
  Pyruvate + H+ + NADH => NAD+ + L-Lactate; tissue bradyzoite; inhibited by Gossylic nitrile 1,1'-diacetate; rate law Inhibition; recombinant; pH 7.5, 25 °C; Ki(Gossylic nitrile 1,1'-diacetate) 6e-07 M
  NADH + Pyruvate + H+ => NAD+ + L-Lactate; tissue bradyzoite; inhibited by Gossylic nitrile 1,1'-divalerate; rate law Inhibition; recombinant; pH 7.5, 25 °C; Ki(Gossylic nitrile 1,1'-divalerate) 9e-07 M
  NADH + H+ + Pyruvate => L-Lactate + NAD+; tissue tachyzoite; inhibited by Gossylic nitrile 1,1'-divalerate; rate law Inhibition; recombinant; pH 7.5, 25 °C; Ki(Gossylic nitrile 1,1'-divalerate) 1e-06 M
  Pyruvate + H+ + NADH => L-Lactate + NAD+; tissue tachyzoite; inhibited by Gossylic iminolactone; rate law Inhibition; recombinant; pH 7.5, 25 °C; Ki(Gossylic iminolactone) 7e-07 M
  Pyruvate + H+ + NADH => NAD+ + L-Lactate; tissue bradyzoite; inhibited by Gossylic iminolactone; rate law Inhibition; recombinant; pH 7.5, 25 °C; Ki(Gossylic iminolactone) 5e-07 M